Ortholog: (+)-alpha-terpineol/(4S)-limonene synthase
KEGG ortholog K21926
Symbol: TPS1
EC: 4.2.3.112, 4.2.3.16

[Reactions catalysed]
* Geranyl diphosphate <=> (S)-Limonene + Diphosphate (R02013)

[Pathways]
* Monoterpenoid biosynthesis (map00902)
* Metabolic pathways (map01100)
* Biosynthesis of secondary metabolites (map01110)

[Functional classification]
* Enzymes > 4. Lyases > 4.2  Carbon-oxygen lyases > 4.2.3  Acting on phosphates > 4.2.3.16  (4S)-limonene synthase
* Enzymes > 4. Lyases > 4.2  Carbon-oxygen lyases > 4.2.3  Acting on phosphates > 4.2.3.112  (+)-alpha-terpineol synthase

[Cross-references]
* GO: 0050552

[References]
* Jones CG et al. Isolation of cDNAs and functional characterisation of two multi-product terpene synthase enzymes from sandalwood, Santalum album L. Arch Biochem Biophys 477:121-30 (2008) doi:10.1016/j.abb.2008.05.008
